Muscarinic acetylcholine receptor 2 and 4 signaling pathway

Organism: multiple species (generic pathway)
Source: PANTHER Pathway P00043

Muscarinic Acetylcholine Receptor 2, 4 Pathway: Muscarinic ACh receptors are negatively coupled to PKA and intracellular cAMP signaling.
These receptors are found in the brain controlling attention (eg. reduction of cholinergic fibers in elderly and trisomy 21 patients leads to Alzheimer's disease) and peripheral nervous system controlling parasympathetic responses (eg. release of acetylcholine from the vagus nerve reduces heart rate and blood pressure).
These receptors are important existing drug targets for heart disease, hypertension, bronchial asthma, anesthesia, Alzheimer's disease, and one of the main mechanisms for dilated cardiomyopathy is likely to be autoimmune (against m2) mediated myocardial damage.
Website=http://www.ncbi.nlm.nih.gov/entrez/query.fcgi?cmd=Retrieve&db=pubmed&dopt=Abstract&list_uids=12667888
Website=http://www.ncbi.nlm.nih.gov/entrez/query.fcgi?cmd=Retrieve&db=pubmed&dopt=Abstract&list_uids=9711178
Website=http://www.ptd.neu.edu/neuroanatomy/cyberclass/pharmacology/acetylcholine.htm
Website=http://www.unifr.ch/biochem/DREYER/Neurotransmitters/acetylcholine.htm
PMID: 12667888
PMID: 9711178

Outcomes:
- muscle contraction: positive regulators: Ca2+

Steps (the source gives no order; links and order are inferred where one step's product is used by another), forming a cycle whose starting point here is arbitrary:

Step 1: Dissociation
Inputs: Complex (CHT1/choline)
Outputs: CHT1 + choline
Compartment: axon terminus
Where:
  Complex (CHT1/choline) = complex of CHT1, choline
  CHT1: family of Homo sapiens SLC5A7, SLC6A8; Anopheles gambiae AGAP002366; Bos taurus SLC5A7; Caenorhabditis briggsae A0AAE9EVA4; Caenorhabditis elegans snf-6, cho-1; Canis lupus familiaris SLC5A7; Drosophila melanogaster ChT; Macaca mulatta SLC5A7; Mus musculus Slc6a8, Slc5a7; Pan troglodytes SLC5A7; Rattus norvegicus Slc5a7, Slc6a8; Rhodopirellula baltica SH 1 cht1
Followed by: step 2, step 8

Step 2: Heterodimer association
Inputs: Acetyl CoA + choline
Outputs: ACh
Compartment: axon terminus
Catalyst: CAT
Where:
  CAT: family of Homo sapiens CHAT; Bos taurus CHAT; Caenorhabditis briggsae A0AAE9ES41; Caenorhabditis elegans cpt-4, B0395.3, cha-1, W03F9.4; Canis lupus familiaris CHAT; Gallus gallus CHAT; Macaca mulatta CHAT; Mus musculus Chat; Pan troglodytes CHAT; Rattus norvegicus Chat
Followed by: step 3

Step 3: Heterodimer association
Inputs: ACh [axon terminus] + VAChT [synaptic vesicle]
Outputs: Complex (VAChT/ACh) [synaptic vesicle]
Where:
  VAChT: family of Homo sapiens SLC18A3; Anopheles gambiae AGAP002369, AGAP003684; Drosophila melanogaster prt, VAChT; Pan troglodytes SLC18A3; Rattus norvegicus Slc18a3; Schizosaccharomyces pombe 972h- SPCC18.02
  Complex (VAChT/ACh) = complex of VAChT, ACh
Followed by: step 4

Step 4: Dissociation
Inputs: Complex (VAChT/ACh)
Outputs: VAChT + ACh
Compartment: synaptic vesicle
Followed by: step 3, step 5

Step 5: Transport
Inputs: ACh [synaptic vesicle]
Outputs: ACh
Positive regulators: SNARE COMPLEX [synaptic vesicle]
Where:
  SNARE COMPLEX: family of Homo sapiens STX16, VAMP2, STX19, SNAP23, VAMP1, SNAP25, STX1A, STX4, SNAP29, STX11, STX1B, VAMP8, VAMP3; Arabidopsis thaliana SYP123, SYP42, SYP41, SYP124, SYP131, SNAP30, SYP122, SNAP33, SNAP29, SYP132, SYP121; Aspergillus nidulans FGSC A4 ANIA_08769; Bos taurus VAMP2, SNAP25, VAMP3, VAMP1, VAMP8, STX16; Caenorhabditis briggsae A0AAE9FKB5, A0AAE9JL12; Caenorhabditis elegans unc-64, snb-1, aex-4, syx-3, syx-4, syx-16, snap-29, ric-4, syx-2; Canis lupus familiaris STX16, STX4, VAMP8; Danio rerio stx3b, snap25a, vamp8, snap25b; Drosophila melanogaster nSyb, Snap25, Syx4, Syb, Syx1A, Syx16, Snap29, Snap24; Gallus gallus SNAP25, STX2; Giardia lamblia ATCC 50803 GL50803_0096994, GL50803_003869, GL50803_007309; Macaca mulatta SNAP29, VAMP2, SNAP23, STX1B, VAMP8, STX1A, STX11, SNAP25; Monodelphis domestica SNAP25, F6WJB1, F6XYX9, STX3; Mus musculus Stx4a, Vamp2, Snap29, Stx3, Stx19, Stx16, Stx2, Stx11, Stx1b, Vamp3, Snap25, Vamp1, Snap23, Vamp8; Neurospora crassa OR74A syn-2, syn-1; Ornithorhynchus anatinus SNAP25, STX16; Pan troglodytes VAMP2, STX19, SNAP23, SNAP29, VAMP3, STX1A, SNAP25, STX11; Plasmodium falciparum 3D7 PF3D7_0210700; Rattus norvegicus Vamp2, Stx16, Snap29, Stx1a, Stx4, Vamp1, Vamp3, Stx1b, Vamp8, Stx3, Stx2; Saccharomyces cerevisiae S288C SSO1, SNC1, SSO2; Schizosaccharomyces pombe 972h- psy1, syb1; Strongylocentrotus purpuratus GeneID_373401; Xenopus tropicalis stx1a, stx1b
Followed by: step 6, step 9

Step 6: Dissociation
Inputs: ACh
Outputs: Acetyl CoA + choline
Catalyst: AChE
Where:
  AChE: family of Homo sapiens BCHE, ACHE; Anopheles gambiae 1271774; Bos taurus BCHE, ACHE; Branchiostoma floridae LOC118408215, LOC118426894; Caenorhabditis briggsae A0AAE9J1K8; Caenorhabditis elegans ace-4, ace-3, ace-2, ace-1; Danio rerio ache; Gallus gallus BCHE; Mus musculus Bche, Ache; Pan troglodytes ACHE, BCHE; Rattus norvegicus Bche
Followed by: step 7, step 8

Step 7: Transport
Inputs: Acetyl CoA
Outputs: Acetyl CoA [axon terminus]
Followed by: step 2

Step 8: Heterodimer association
Inputs: CHT1 [axon terminus] + choline
Outputs: Complex (CHT1/choline) [axon terminus]
Followed by: step 1

Step 9: Dissociation
Inputs: ACh + Complex (GDP/G-Protein/ mAChR2/4) + GTP
Outputs: Complex (mAChR2/4/ ACh) + Complex (GTP/G-Protein) {active} + GDP
Where:
  Complex (GDP/G-Protein/ mAChR2/4) = complex of GDP, G-Protein, mAChR2/4
  G-Protein: family of Homo sapiens GNB3, GNB2, GNB1, GNAT2, GNGT2, GNG11, GNAT1, GNAO1, GNAI3, GNG7, GNAI2, GNG4, GNG3, GNB4, GNG5, GNG10, GNAI1, GNB5, GNG8; Anopheles gambiae AGAP005912, 1281667, 1275316, 1276572, 1276580, AGAP005911; Arabidopsis thaliana GB1; Bos taurus GNB2, GNAT1, GNB1, GNG7, GNB3, GNG10, GNGT2, GNG3, GNG11, GNG5, GNAI1, GNG4, GNB4, GNG8, GNAT2; Branchiostoma floridae LOC118430472, LOC118415195; Caenorhabditis elegans gpb-2, gpb-1, gpc-1; Canis lupus familiaris A0A8I3PWP4, GNG8, GNB4, LOC119877015, GNAI2, GNG3, GNAT2, GNB1; Ciona intestinalis gi1; Danio rerio gnai2b, gnb5b, gnb4a, gng5, gngt2a, gnb1a, gng7, gnb1b, gnai3, A0A8M3ANZ5, gnai1, gngt1, gnb3b, gnb3a, gng3, gnaia, gnai2a; Dictyostelium discoideum gpbA; Dictyostelium purpureum DICPUDRAFT_93216; Drosophila melanogaster Gbeta5, Ggamma1, Gbeta13F, Galphai, Galphao, Gbeta76C; Gallus gallus GNAI1, GNG5, GNB1, GNB4, RCJMB04_22c19; Ixodes scapularis Gbeta13F; Macaca mulatta GNAO1, GNG5, GNAI3, GNB4, GNAI2, GNB5, GNB1, GNB3, GNG4, GNG7, GNAT2; Monodelphis domestica GNG10, GNB1, GNAI1, GNG4, A0A5F8GE23, GNB3, GNG3, GNB4, GNAT1, F6W0P2, GNG8; Mus musculus Gnb2, Gnb3, Gng3, Gng7, Gnat1, Gnai3, Gnb5, Gnai1, Gng11, Gnao1, Gnat2, Gnb1, Gng5, Gngt2, Gng10, Gng8, Gng4, Gnb4, Gnai2; Neurospora crassa OR74A gnb-1; Ornithorhynchus anatinus GNB4, GNG7, GNG4, GNB1, GNG5; Pan troglodytes GNG10, GNG11, GNB4, GNG5, GNAO1, GNAT1, GNB3, GNAI3, GNG3, GNAI2, GNB2, GNG4, GNB5, GNAT2; Rattus norvegicus Gng5, Gnb2, Gng11, Gnb1, Gnai3, Gng7, Gnai2, Gnat1, Gng3, Gnao1, Gng8, Gnat2, Gnb3; Saccharomyces cerevisiae S288C STE4; Schizosaccharomyces pombe 972h- git5; Sclerotinia sclerotiorum 1980 UF-70 SS1G_03482; Xenopus tropicalis gnai3, gng7, gng3
  mAChR2/4: family of Homo sapiens CHRM4, CHRM2; Bos taurus CHRM2; Canis lupus familiaris CHRM4; Gallus gallus CHRM4, CHRM2; Monodelphis domestica CHRM2; Mus musculus Chrm4, Chrm2; Pan troglodytes CHRM2; Rattus norvegicus Chrm4, Chrm2
  Complex (mAChR2/4/ ACh) = complex of mAChR2/4, ACh
  Complex (GTP/G-Protein) {active} = complex of G-Protein, GTP
Followed by: step 10, step 15

Step 10: State transition
Inputs: AC
Outputs: AC {active}
Inhibited by: Complex (GTP/G-Protein) {active}
Where:
  AC: family of Homo sapiens ADCY10; Dictyostelium discoideum sgcA; Leptospira interrogans serovar Lai str. 56601 LA_4008; Macaca mulatta ADCY10; Mus musculus Adcy10; Pan troglodytes ADCY10; Rattus norvegicus Adcy10
Followed by: step 11

Step 11: State transition
Inputs: ATP
Outputs: cAMP
Catalyst: AC {active}
Followed by: step 12

Step 12: State transition
Inputs: PKA
Outputs: PKA {active}
Catalyst: cAMP
Where:
  PKA: family of Homo sapiens PRKAR2B, PRKACA, PRKACB, PRKAR1A, PRKACG, PRKX, PRKAR1B, PRKAR2A; Anopheles gambiae AGAP001384, AGAP004940, AGAP008039; Aspergillus nidulans FGSC A4 pkaA; Bos taurus PRKACB, PRKAR1A, PRKAR2A, PRKACA, PRKAR2B; Caenorhabditis elegans F47F2.1, kin-2, kin-1; Canis lupus familiaris PRKAR2A, PRKAR2B, PRKACA; Cryptococcus deneoformans JEC21 CNA03840; Danio rerio prkar1b, prkar1ab, prkar1aa, prkar2ab, prkacbb, prkacab; Dictyostelium discoideum pdeE, pkaR, pdeD, pkaC; Drosophila melanogaster Pka-R1, Pka-C3, Pka-R2, Pka-C1; Gallus gallus PRKAR1A, PRKAR1B; Giardia lamblia ATCC 50803 GL50803_0011214; Leishmania major LMJF_35_3960, PKAC1, LMJF_35_4010; Leptospira interrogans serovar Lai str. 56601 LA_1929; Macaca mulatta PRKACA, PRKAR2A, PRKAR1A, PRKACG, PRKACB, PRKX, PRKAR2B; Monodelphis domestica PRKACA, F6R7N8; Mus musculus Prkar2a, Prkx, Prkar2b, Prkar1b, Prkaca, Prkar1a, Prkacb; Mycosarcoma maydis UMAG_04456; Neurospora crassa OR74A mcb, pkac-1; Pan troglodytes PRKAR2B, PRKAR1A, PRKACG, PRKY, PRKACB, PRKAR2A, PRKACA; Rattus norvegicus Prkar2a, Prkar2b, Prkacb, Prkx, Prkaca; Saccharomyces cerevisiae S288C TPK1, TPK3, BCY1, TPK2; Schizosaccharomyces pombe 972h- pka1, cgs1; Trypanosoma brucei brucei TREU927 Tb10.389.0490
Followed by: step 13

Step 13: State transition
Inputs: Ca2+ channel
Outputs: Ca2+ channel {active}
Catalyst: PKA {active}
Followed by: step 14

Step 14: Transport
Inputs: Ca2+
Outputs: Ca2+
Positive regulators: Ca2+ channel {active}

Step 15: State transition
Inputs: GIRK
Outputs: GIRK {active}
Regulated by: Complex (GTP/G-Protein) {active}
Where:
  GIRK: family of Homo sapiens KCNJ5, KCNJ3, KCNJ6, KCNJ9; Bos taurus KCNJ5, KCNJ6, KCNJ3; Gallus gallus KCNJ3; Macaca mulatta KCNJ5, KCNJ6, KCNJ3; Monodelphis domestica KCNJ6, A0A5F8HDP0; Mus musculus Kcnj6, Kcnj3, Kcnj5, Kcnj9; Ornithorhynchus anatinus KCNJ6; Pan troglodytes KCNJ3; Rattus norvegicus Kcnj3, Kcnj9, Kcnj6
Followed by: step 16

Step 16: Transport
Inputs: K+
Outputs: K+
Reversible.
Positive regulators: GIRK {active}

Genes (53): ACHE, ADCY10, BCHE, CHAT, CHRM2, CHRM4, GNAI1, GNAI2, GNAI3, GNAO1, GNAT1, GNAT2, GNB1, GNB2, GNB3, GNB4, GNB5, GNG10, GNG11, GNG3, GNG4, GNG5, GNG7, GNG8, GNGT2, KCNJ3, KCNJ5, KCNJ6, KCNJ9, PRKACA, PRKACB, PRKACG, PRKAR1A, PRKAR1B, PRKAR2A, PRKAR2B, PRKX, SLC18A3, SLC5A7, SLC6A8, SNAP23, SNAP25, SNAP29, STX11, STX16, STX19, STX1A, STX1B, STX4, VAMP1, VAMP2, VAMP3, VAMP8